An enzyme

Reaction
(S)-2-chloropropanoate + NADP+ = 2-chloroacrylate + NADPH + H+

Reactions in KEGG
(S)-2-Chloropropanoate + NADP+ <=> 2-Chloroacrylate + NADPH + H+ (R10418)

Substrates
(S)-2-chloropropanoate; NADP+

Products
2-chloroacrylate; NADPH; H+

The enzyme described above: 2-haloacrylate reductase
EC 1.3.1.103
Class: Oxidoreductases > Acting on the CH-CH group of donors > With NAD+ or NADP+ as acceptor
Systematic name: (S)-2-chloropropanoate:NADP+ oxidoreductase
Also called: CAA43 (gene name)

Comment
The enzyme acts in the degradation pathway of unsaturated organohalogen compounds by the bacterium Burkholderia sp. WS.

Orthologs
2-haloacrylate reductase (caa43, K21839)

History
EC 1.3.1.103 created 2013

References
Kurata A et al. 2-Haloacrylate reductase, a novel enzyme of the medium chain dehydrogenase/reductase superfamily that catalyzes the reduction of a carbon-carbon double bond of unsaturated organohalogen compounds. J Biol Chem 280:20286-91 (2005) PMID:15781461
